ADTN
Mus musculus, Comparative Toxicogenomics Database, MeSH C011639

Effects on cell and tissue processes:
- ADTN results in increased glycosylation, in Hippocampus (PMID 6148936)
- ADTN results in increased glycosylation, in Corpus Striatum (PMID 6148936)
- ADTN results in increased glycosylation, in Neocortex (PMID 6148936)
